Organism: Homo sapiens (Human)

Sub-pathway: L-homocysteine from S-adenosyl-L-homocysteine
Step 1 of 1: Adenosylhomocysteinase, gene AHCY, UniProt P23526, EC 3.13.2.1
  S-adenosyl-L-homocysteine + H2O => L-homocysteine + adenosine [RHEA:21708] PMID:10933798
  Cofactors: NAD(+)
  Location: Cytoplasm. Melanosome. Nucleus. Endoplasmic reticulum

Pathway: L-homocysteine biosynthesis (amino-acid biosynthesis) in Homo sapiens (Human).
